TRAV8-3 (Homo sapiens): relations recorded in Comparative Toxicogenomics Database

TRAV8-3 is affected by methotrexate [PMID 24449571].